Curated chemical-gene interactions, Comparative Toxicogenomics Database
Organism: Mus musculus

The compound results in decreased activity of protein:
- Nos1 (PMID 15686955)

Interactions in context:
- [the compound results in decreased activity of NOS1 protein] inhibits the reaction [[Morphine co-treated with Naloxone] results in increased activity of MMP9 protein] (PMID 20519536)
- the compound inhibits the reaction [[Enoxacin co-treated with fenbufen] results in increased activity of NOS1 protein] (PMID 9623721)
- the compound inhibits the reaction [[N-isopropylbenzylamine results in increased expression of NOS1 protein] which results in increased abundance of Nitric Oxide] (PMID 36162621)
- [the compound results in decreased activity of NOS1 protein] which affects the susceptibility to Methamphetamine (PMID 11006970)
- [the compound results in decreased activity of NOS1 protein] which results in decreased susceptibility to Methamphetamine (PMID 17426488, 8858965, 9495865)
- the compound inhibits the reaction [Methamphetamine results in decreased expression of SLC6A3 protein] (PMID 20575850)
- the compound affects the reaction [Methamphetamine results in decreased expression of TH protein] (PMID 8931477)

Effects on cell and tissue processes:
- the compound results in increased inorganic cation transmembrane transport, in Kidney, Epithelial Cells, Cell Line (PMID 12582005)
- [the compound results in increased inorganic cation transmembrane transport] which results in increased uptake of Rubidium, in Kidney, Epithelial Cells, Cell Line (PMID 12582005)

Compound: 7-nitroindazole (MeSH C080122)
